AGAP10P (Homo sapiens): relations recorded in Comparative Toxicogenomics Database

AGAP10P is affected by 2,3,7,8-tetrachlorodibenzodioxine [PMID 29704546]; bisphenol A [PMID 27685785].